5-dehydro-4-deoxy-D-glucuronate isomerase (4-deoxy-L-threo-5-hexosulose-uronate ketol-isomerase, kduI, UniProt Q46938)

Organism: Escherichia coli K-12
EC: 5.3.1.17
Copies in the complex: 6

Reactions catalysed
5-Dehydro-4-deoxy-D-glucuronate <=> (4S)-4,6-Dihydroxy-2,5-dioxohexanoate

Function
Involved in 4-deoxy-L-threo-5-hexosulose-uronate ketol-isomerase activity. 4-deoxy-L-threo-5-hexosulose uronate = 3- deoxy-D-glycero-2,5-hexodiulosonate.